MNXR158526: Very-Long-Chain 3-Oxoacyl Coenzyme A Reductase

Reaction: (3S)-Hydroxy-Docasa-Cis,Cis-13,16-Dienoyl Coenzyme A (MNXM1092221) + NADP(+) (MNXM5) = 3-hydroxydocosanoyl-CoA (MNXM1363770) + NADPH (MNXM738702)
Not balanced or not checked.
Compounds:
- (3S)-Hydroxy-Docasa-Cis,Cis-13,16-Dienoyl Coenzyme A (MNXM1092221; biggM:M00085)
- NADP(+) (MNXM5; chebi:58349), C21H25N7O17P3, charge -3, SMILES NC(=O)C1=CC=C[N+]([C@@H]2O[C@H](COP(=O)([O-])OP(=O)([O-])OC[C@H]3O[C@@H](N4C=NC5=C4N=CN=C5N)[C@H](OP(=O)([O-])[O-])[C@@H]3O)[C@@H](O)[C@H]2O)=C1
- 3-hydroxydocosanoyl-CoA (MNXM1363770; chebi:71456), C43H74N7O18P3S, charge -4, SMILES CCCCCCCCCCCCCCCCCCCC(O)CC(=O)SCCNC(=O)CCNC(=O)[C@H](O)C(C)(C)COP(=O)([O-])OP(=O)([O-])OC[C@H]1O[C@@H](N2C=NC3=C2N=CN=C3N)[C@H](O)[C@@H]1OP(=O)([O-])[O-]
- NADPH (MNXM738702; chebi:57783), C21H26N7O17P3, charge -4, SMILES NC(=O)C1=CN([C@@H]2O[C@H](COP(=O)([O-])OP(=O)([O-])OC[C@H]3O[C@@H](N4C=NC5=C4N=CN=C5N)[C@H](OP(=O)([O-])[O-])[C@@H]3O)[C@@H](O)[C@H]2O)C=CC1

The same reaction in each source database:
- BiGG HMR_2434 (Very-Long-Chain 3-Oxoacyl Coenzyme A Reductase): Nicotinamide adenine dinucleotide phosphate + (3S)-Hydroxy-Docasa-Cis,Cis-13,16-Dienoyl Coenzyme A = H+ + Nicotinamide adenine dinucleotide phosphate - reduced + 3-Oxodocasa-Cis,Cis-13,16-Dienoyl Coenzyme A
